Pathway figure: Schematic model of cancer-derived IgG to enhance cell growth and proliferation through inducing the production of a low level of ROS
Paper: Cancer-derived immunoglobulin G promotes tumor cell growth and proliferation through inducing production of reactive oxygen species. J Wang, et al. Cell Death Dis. 2013 Dec;4(12):e945. PMC3877547, Figure 9
Automatic matches of the figure's words to Homo sapiens gene names (unchecked): PRDX1, RACK1, RAN, CAT

Caption: A schematic model of cancer-derived IgG to enhance cell growth and proliferation through inducing the production of a low level of ROS. Based on our findings, we propose the following mechanism. The interaction between IgG and RACK1, RAN and PRDX1 prompted us to explore the mechanism of action of cancer-derived IgG in cell growth and oxidative stress. Cancer-derived IgG decreased cellular total antioxidant capacity including activities of some antioxidant enzymes (SOD, CAT, GR and GPx), the expression level of PRDX1 and GSH content. The decreased total antioxidant capacity in turn induces production of a low level of intracellular ROS that activates MAPK/ERK signaling pathway to enhance growth and proliferation of cancer cells
